Type: complex
Organism: Homo sapiens

Targets:
- [this complex] down-regulates the activity of PPARG (indirect). PMID 21952300

Regulator: SETDB1/NLK/CHD7
Identifier: SIGNOR-C189
Members: SETDB1, CHD7, NLK